Curated chemical-gene interactions, Comparative Toxicogenomics Database
Organism: Mus musculus

The compound results in decreased expression of mRNA:
- Fcgr3, Il1b, Il6, Mrc1, P2rx4 (PMID 37301120)

The compound results in decreased expression of protein:
- Il1b, Il6, P2rx4 (PMID 37301120)

The compound results in decreased phosphorylation of protein:
- Fcgr3 (PMID 37301120)

The compound results in decreased activity of protein:
- Panx1 (PMID 23589583)

Interactions in context:
- the compound inhibits the reaction [Lipopolysaccharides results in increased expression of AIF1 protein] (PMID 31139084)
- the compound inhibits the reaction [Lipopolysaccharides results in decreased expression of BDNF protein] (PMID 31139084)
- the compound inhibits the reaction [Lipopolysaccharides results in increased expression of GFAP protein] (PMID 31139084)
- the compound inhibits the reaction [Lipopolysaccharides results in increased expression of IL1B protein] (PMID 31139084)
- the compound inhibits the reaction [Lipopolysaccharides results in increased expression of IL6 protein] (PMID 31139084)
- the compound inhibits the reaction [Lipopolysaccharides results in increased expression of MYD88 mRNA] (PMID 31139084)
- the compound inhibits the reaction [Lipopolysaccharides results in increased expression of MYD88 protein] (PMID 31139084)
- the compound inhibits the reaction [Lipopolysaccharides results in increased phosphorylation of RELA protein] (PMID 31139084)
- the compound inhibits the reaction [Lipopolysaccharides results in increased expression of TLR4 mRNA] (PMID 31139084)
- the compound inhibits the reaction [Lipopolysaccharides results in increased expression of TLR4 protein] (PMID 31139084)
- the compound inhibits the reaction [Lipopolysaccharides results in increased expression of TNF protein] (PMID 31139084)

Effects on cell and tissue processes:
- the compound inhibits the reaction [APP protein results in decreased cognition] (PMID 33352157)
- the compound results in increased cognition, in Brain, Hippocampus (PMID 37301120)
- Ivermectin inhibits the reaction [the compound results in increased cognition], in Brain, Hippocampus (PMID 37301120)
- the compound inhibits the reaction [Lipopolysaccharides affects feeding behavior] (PMID 31139084)
- the compound inhibits the reaction [APP protein results in decreased learning or memory] (PMID 33352157)
- the compound inhibits the reaction [Lipopolysaccharides results in decreased locomotion involved in locomotory behavior] (PMID 31139084)
- the compound results in increased negative regulation of microglial cell activation, in Brain, Hippocampus (PMID 37301120)

Compound: Fast Green FCF (MeSH C007704)
